LSM6: pathway-derived functional interactions
Reactome functional interaction network. Organism: Homo sapiens.

- LSM6 acts on [catalysis, shared input] ACIN1, BUD13, MFAP1, PNN, PQBP1, PRPF38A, RBMX2, RNPS1, SAP18, SNIP1, UBL5, WBP11, WBP4, ZMAT2.
- LSM6 is acted on by [catalysis] DCP1A, DCP1B, DCP2, DDX6, EDC3, EDC4, XRN1.
- LSM6 is functionally linked, without direction, to [same complex, shared input] ALYREF, CDC40, CHERP, DDX39B, DDX42, DDX46, DDX5, DHX15, DHX9, FUS, GTF2F1, GTF2F2, HNRNPA1, HNRNPA2B1, HNRNPA3, HNRNPC, HNRNPD, HNRNPF, HNRNPH1, HNRNPH2, HNRNPK, HNRNPL, HNRNPM, HNRNPR, HNRNPU, IK, MTREX, NCBP1, NCBP2, PCBP1, PCBP2, PHF5A, POLR2A, POLR2B, POLR2C, POLR2D, POLR2E, POLR2F, POLR2G, POLR2H, POLR2I, POLR2J, POLR2K, POLR2L, PRP4K, PRPF40A, PTBP1, PUF60, RBM10, RBM17, RBM25, RBM39, RBM5, RBMX, SF3A1, SF3A2, SF3A3, SF3B1, SF3B2, SF3B3, SF3B4, SF3B5, SF3B6, SMNDC1, SMU1, SNRNP70, SNRPA, SNRPA1, SNRPB, SNRPB2, SNRPC, SNRPD1, SNRPD2, SNRPD3, SNRPE, SNRPF, SNRPG, SNRPN, SRRM1, SRRM2, SRRT, SRSF1, SRSF10, SRSF11, SRSF12, SRSF2, SRSF3, SRSF4, SRSF5, SRSF6, SRSF7, SRSF8, SRSF9, TCERG1, TRA2B, U2AF1, U2AF1L4, U2AF2, U2SURP, YBX1.
- LSM6 is functionally linked, without direction, to [same complex] DDX23, EFTUD2, LSM1, LSM2, LSM3, LSM4, LSM5, LSM7, LSM8, PATL1, PPIH, PRPF3, PRPF31, PRPF4, PRPF6, PRPF8, RBM42, SART1, SNRNP200, SNRNP27, SNRNP40, SNU13, TXNL4A, USP39.
- LSM6 is functionally linked, without direction, to [shared input] CCAR1, DNAJC8, HTATSF1, PPP1R8, SUGP1.